Ucn2 (MGI:MGI:2176375)
Organism: Mus musculus
Type: Gene Ontology causal activity model

Annotated activities:
- Ucn2 has G protein-coupled receptor binding [direct assay: PMID 15514029]
- Ucn2 has protein binding; input Il10rb [physical interaction: PMID 11416224]
- Ucn2 has protein binding; input Crhr2 [physical interaction: PMID 15514029]